Target: HLA-DPB1
Organism: Homo sapiens
Identifier: P04440
Protein name: HLA class II histocompatibility antigen, DP beta 1 chain

Regulation collected from pathway and interaction resources:
CIITA (MHC class II transactivator) induces transcription of HLA-DPB1 [SIGNOR, TRRUST; PMID 11889043]
RFX1 (MHC class II regulatory factor RFX1) induces transcription of HLA-DPB1 [TRRUST, DoRothEA confidence D; PMID 11889043]
RFX5 (DNA-binding protein RFX5) induces transcription of HLA-DPB1 [ARACNe-GTEx, ENCODE-distal, ENCODE-proximal, KEGG, TRRUST, DoRothEA confidence A; PMID 11258423]
RFXANK (DNA-binding protein RFXANK) induces transcription of HLA-DPB1 [TRRUST; PMID 11258423]
RFXAP (Regulatory factor X-associated protein) induces transcription of HLA-DPB1 [TRRUST; PMID 11258423]
Binding partners, no direction known: CD74 [HINT, HPRD, Macrophage; PMID 30833792, 33961781, 16242130, 2391366]; HLA-DPA1 [HINT, HPRD, Macrophage, SPIKE; PMID 20356827, 24995984, 25020231, 33961781, 36442096, 37100059, 8649448, 16189514]

Intercellular roles and location: cell surface, cell surface ligand, extracellular, intracellular, ligand, plasma membrane, plasma membrane transmembrane, receptor, transmembrane, transmembrane predicted